EC 3.4.21.64: peptidase K (BRENDA) (part 1 of 3)
Reaction: Hydrolysis of keratin, and of other proteins with subtilisin-like specificity. Hydrolyses peptide amides
Class: Hydrolases > Acting on peptide bonds (peptidases) > Serine endopeptidases
Synonyms: EC 3.4.21.14, Tritirachium alkaline proteinase, Proteinase, Tritirachium album serine, Proteinase K, Tritirachium album proteinase K, endopeptidase K, EC 3.4.21.4, mesophilic proteinase K, PROK

Protein in Parengyodontium album: studied in [Betzel 1990, Morihara 1975, Kraus 1976, Jany 1986, Hilz 1975, Dattagupta 1975, Hilz 1978, Pellegrini 1988, Bajorath 1988, Betzel 1988, Ardelt 1985, Betzel 1986, Pไhler 1984, Muller 1994, Segal 1989, Jany 1983, Pal 1994, Bajorath 1989, Okotore 1982, Orstan 1991, Uhlenbruck 1971, Sprenger 1972, Larsen 2006, Slovakova 2008, Liao 2007]; studied in [Cronier 2008, Tomar 2009, Liu 2010, Liu 2011, Zauner 2010, Panek 2011, Chatake 2011, Sommer 2012, Tao 2010, Tiberti 2011]; Merck strain No. 2429 [Ebeling 1974, Betzel 1993]; commercial preparation from Sigma-Aldrich [Georgieva 2004]; PROK (P06873) [Gardberg 2009, Larson 2009, Kore 2009, Pechkova 2009, Ageitos 2013, Villarreal 2013, Petrotchenko 2012, Imamura 2013, Sajnani 2012]; formerly Tritirachium album [Kumar Shukla 2013]; PROK (P06873) (i.e. Tritirachium album or Engyodontium album) [Yazawa 2016, Gheczy 2016, Jikuzono 2018, Hosseini-Koupaei 2019, Hosseini-Koupaei 2017, Sang 2016, Hosseini-Koupaei 2016]
Natural substrates and products in Parengyodontium album: segment GGG of human prion protein strongly binds as a substrate at the substrate recognition site [Georgieva 2004]; Keratin + H2O -> ? [Tomar 2009]; Bap protein + H2O -> ? (degradation) [Kumar Shukla 2013]; anti-biofilm activity of proteinase K in combination with antibiotics, streptomycin, gentamycin and ampicillin used against bap-positive Sthaphylococcus aureus V329 biofilms. Recovery of Bap, a large, multi-domain, cell surface-anchored Ca2+-dependent protein, which has a crucial role in the early stages of Staphylococcus aureus biofilm development, within 3 h after proteinase K treatment, overview. Binding of Ca2þ to Bap does not confer any immunity against proteolytic degradation [Kumar Shukla 2013]; intact Staphylococcus aureus cells, heat-killed Pseudomonas aeruginosa cells, free genomic DNA of Salmonella enterica, and a mixture of these targets are treated by a DNase I/proteinase K mixture, overview [Villarreal 2013]; human sensitive prion protein Sc + H2O -> ? (degradation, pathogenic isoform, sensitive prion protein complexes show higher molecular weight than resistant prions) [Sajnani 2012]; resistant and sensitive prion protein fractions, obtained by limited proteolysis and mass spectrometry, show that both have similar enzyme-cleavage maps and therefore seems to share the same basic architecture. In vivo proteinase K-resistance of prions may not be the rule but the exception [Sajnani 2012]
Substrates and products in Parengyodontium album: Acetyl-Tyr ethyl ester + H2O -> ? [Ebeling 1974, Morihara 1975]; Bovine ribonuclease + H2O -> Hydrolyzed bovine ribonuclease [Ebeling 1974]; casein + H2O -> hydrolyzed casein [Ebeling 1974]; Keratin + H2O -> Hydrolyzed keratin [Ebeling 1974]; specificity for peptide bonds adjacent to the carboxylic group of aliphatic and aromatic amino acids [Ebeling 1974]; Urea-denatured hemoglobin + H2O -> Hydrolyzed urea-denatured hemoglobin [Ebeling 1974]; acetyl-(Ala)2-Ala methyl ester + H2O -> ? [Morihara 1975]; acetyl-(Ala)2-Phe methyl ester + H2O -> ? [Morihara 1975]; acetyl-L-Ala methyl ester + H2O -> acetyl-L-Ala + methanol [Morihara 1975]; acetyl-L-Leu methyl ester + H2O -> acetyl-L-Leu + methanol [Morihara 1975]; acetyl-L-Phe ethyl ester + H2O -> acetyl-L-Phe + ethanol [Morihara 1975]; acetyl-L-Trp ethyl ester + H2O -> acetyl-L-Trp + ethanol [Morihara 1975]; acetyl-L-Val methyl ester + H2O -> acetyl-L-Val + methanol [Morihara 1975]; Benzoyl-L-Arg ethyl ester + H2O -> Benzoyl-L-Arg + ethanol [Morihara 1975]; carboxybenzoyl-(Ala)2-Lys methyl ester + H2O -> carboxybenzoyl-(Ala)2-Lys + methanol [Morihara 1975]; carboxybenzoyl-D-Ala-L-Lys methyl ester + H2O -> carboxybenzoyl-D-Ala-L-Lys + methanol [Morihara 1975]; carboxybenzoyl-Gly-Lys methyl ester + H2O -> carboxybenzoyl-Gly-Lys + methanol [Morihara 1975]; carboxybenzoyl-L-Ala-L-Lys methyl ester + H2O -> carboxybenzoyl-L-Ala-L-Lys + methanol [Morihara 1975]; carboxybenzoyl-L-Lys methyl ester + H2O -> carboxybenzoyl-L-Lys + methanol [Morihara 1975]; carboxybenzoyl-Leu-Lys methyl ester + H2O -> carboxybenzoyl-Leu-Lys + methanol [Morihara 1975]; N-Acetylated amino acid esters + H2O -> ? [Morihara 1975]; N-Acetylated peptide esters + H2O -> ? [Morihara 1975]; Synthetic peptide substrates + H2O -> ? (primarily specific against aromatic or hydrophobic amino acid residues at the carboxyl side of the splitting point, activity is markedly promoted by elongating the peptide chain to the N-terminal from the splitting point) [Morihara 1975]; the smallest peptide hydrolyzable should be a tetrapeptide, so that the enzyme could be used as an appropriate tool for sequence analysis of medium size peptides [Kraus 1976]; Oxidized insulin B-chain + H2O -> Hydrolyzed oxidized insulin B-chain (main cleavage sites: Gln4-His5, Ser9-His10, Leu11-Val12, Leu15-Tyr16, Leu17-Val18, Phe24-Phe25, Tyr26-Thr27; product: main cleavage sites: Gln4-His5, Ser9-His10, Leu11-Val12, Leu15-Tyr16, Leu17-Val18, Phe24-Phe25, Tyr26-Thr27) [Kraus 1976]
Substrates and products in Parengyodontium album: the combined action of detergent and proteinase K is effective in degrading `masked' proteins in a poly(adenosine diphosphoribose) preparation which cannot be attacked by the proteinase alone [Hilz 1975]; Serum albumin + H2O -> Hydrolyzed serum albumin [Hilz 1975]; Alkynyl carboxylates + H2O -> ? [Segal 1989]; Propynyl benzoate + H2O -> ? [Segal 1989]; Glucose dehydrogenase + H2O -> Hydrolyzed glucose dehydrogenase (upon proteolysis the enzyme is inactivated and the polypeptide chain is cleaved into 2 distinct fragments (K-protein, MW 26000 and K-peptide, MW 3000), the cleavage occurs in the C-terminal region of the polypeptide chain.-Leu-Ala-+-Ser-Ser-Glu is proposed as the cleavage site, the term -+- depicts the point of cleavage; product: upon proteolysis the enzyme is inactivated and the polypeptide chain is cleaved into 2 distinct fragments (K-protein, MW 26000 and K-peptide, MW 3000), the cleavage occurs in the C-terminal region of the polypeptide chain. Leu-Ala-+-Ser-Ser-Glu is proposed as the cleavage site, the term -+- depicts the point of cleavage) [Jany 1983]; Succinyl-Ala-Ala-Ala 4-nitroanilide + H2O -> ? [Bajorath 1989]; Aldolase + H2O -> Hydrolyzed aldolase [Orstan 1991]; Lactate dehydrogenase + H2O -> Hydrolyzed lactate dehydrogenase [Orstan 1991]; Succinyl-Ala-Ala-Ala 2-nitroanilide + H2O -> ? [Orstan 1991]; succinyl-AAPF-4-nitroanilide + H2O -> ? [Larsen 2006]; human growth hormone + H2O -> ? (proteolytic activity and specificity of PK is maintained after its immobilization to magnetic particles) [Slovakova 2008]; digestion of mouse cell lysates overexpressing prion proteins [Slovakova 2008]; succinyl-Ala-Ala-Ala-p-nitroanilide + H2O -> succinyl-Ala-Ala-Ala + p-nitroaniline [Slovakova 2008]; N-succinyl-Ala-Ala-Pro-Leu-p-nitroanilide + H2O -> N-succinyl-Ala-Ala-Pro-Leu + p-nitroaniline [Liao 2007]; prion protein + H2O -> ? (for mouse RML prions, the majority of proteinase K-sensitive disease-related prion protein isoforms do not appear to contribute significantly to infectivity. In human variant Creutzfeldt-Jakob disease, up to 90% of total prion protein present in the brain resists degradation with thermolysin, whereas only 15% of this material resists digestion by proteinase K) [Cronier 2008]; casein + H2O -> ? [Tomar 2009]; asialofetuin + H2O -> ? [Zauner 2010]; fetuin + H2O -> ? [Zauner 2010]; pro-recombinant transglutaminase + H2O -> ? (successful cleavage at the pro-sequence) [Sommer 2012]
Substrates and products in Parengyodontium album: AAPA + H2O -> ? (molecular dynamics simulations of the proteinase K alone and in complex with the peptide substrate AAPA are performed to investigate the effect of substrate binding on the dynamics/molecular motions of proteinase K) [Tao 2010]; chemoenzymatic synthesis of oligo(L-phenylalanine) mediated by proteinase K from Tritirachium album, the synthesized linear oligo-phenylalanine showed a unique self-assembly in aqueous solutions, overview [Ageitos 2013]; substrate synthesis: a synthetic gene corresponding to the Syrian hamster prion protein sequence 90-232 with a 23-residue N-terminal fusion tag containing His6 and a thrombin cleavage site (MGSSHHHHHHSSGLVPRGSHMLE) is specifically synthesized and expressedas substrate for the enzyme [Petrotchenko 2012]; prion protein + H2O -> ? (specific cleavage, that does not occur at cross-linker-modified residues) [Petrotchenko 2012]; normal cellular prion protein + H2O -> pathogenic cellular prion protein + ? (in mouse brain) [Imamura 2013]; human sensitive prion protein Sc + H2O -> ? (degradation) [Sajnani 2012]; the enzyme has a broad substrate specificity. Evaluation of aminolytic activity by polymerization of glutamic acid diethyl ester oligo(glutamic acid ethyl ester) [Yazawa 2016]; N-succinyl-L-Phe-4-nitroanilide + H2O -> N-succinyl-L-Phe + 4-nitroaniline [Yazawa 2016]; beta-galactosidase + H2O -> ? (proteinase K activity determination with beta-galactosidase as sensitive macromolecular substrate, comparison of the native protein-attacking ability of free and immobilized proK, method evaluation, overview. beta-Galactosidase is inactivated by proK. Compared to free proK, immobilized proK is much less efficient in inactivating beta-galactosidase, most likely due to a decreased mobility of immobilized proK and a restricted accessibility of the substrate to the active site of proK) [Gheczy 2016]; beta-galactosidase activity is measured spectrophotometrically with 2-nitrophenyl-beta-galactopyranoside. Hen egg lysozyme, horseradish peroxidase, or Aspergillus sp. glucose oxidase are not inactivated by proteinase K [Gheczy 2016]; succinyl-AAPF-4-nitroanilide + H2O -> succinyl-AAPF + 4-nitroaniline [Gheczy 2016]; the enzyme has a broad-spectrum degradation capability to degrade proteins [Sang 2016]; 4-nitrophenyl acetate + H2O -> 4-nitrophenol + acetate [Hosseini-Koupaei 2016]
Metals and ions in Parengyodontium album: Calcium (required for folding of the polypeptide chain) [Betzel 1990]; Calcium (the second more mobile Ca2+ site bridges 2 loops close to the amino and the carboxy termini) [Betzel 1990]; Calcium (2 calcium ions are bound to the native enzyme, activity drops by 70% if this Ca2+ is removed by EDTA) [Betzel 1990]; Calcium (the first calcium site is formed by the loop of the residues 174-178 and Asp200) [Betzel 1990]; SDS (stimulates hydrolysis of serum albumin in a dose-dependent manner, caused primarily by denaturation of the protein substrate, inactivates with an oligopeptide as substrate) [Hilz 1975]; Urea (stimulates hydrolysis of serum albumin in a dose-dependent manner, caused primarily by denaturation of the protein substrate) [Hilz 1975]; Calcium [Bajorath 1988]; Calcium (X-ray studies show that it has 2 binding sites for Ca2+, Ca2+ is not directly involved in the catalytic mechanism and is 16.6 A away from the alpha-carbon atoms of the catalytic triad Asp39-His69-Ser224, the activity of the enzyme towards the synthetic substrate succinyl-Ala-Ala-Ala 4-nitroanilide drops slowly to about 20% of its original value when it is depleted of Ca2+) [Bajorath 1989]; Ca2+ (the native proteinase K contains two Ca2+ cations) [Liu 2010]; Ca2+ proteinase K contains two Ca2+ ions [Liu 2011]; Ca2+ (1 mM CaCl2, the denaturation temperature of proteinase K derivatized with praseodymium (Pr) ions is 16.2°C, which is 5.9°C higher than those of metal-free and Ca2+-bound proteinase K, respectively. Isothermal titration calorimetry (ITC) measurements demonstrate that Pr-ion binding to proteinase K shows endothermic peaks, whereas Ca2+-ion binding shows exothermic peaks, indicating that the binding mode of Pr ions is different from that of Ca2+ ions, even though the crystal structures of proteinase K with Pr and Ca2+ ions are identical) [Yazawa 2016]; dysprosium (1 mM DyCl3, differential scanning calorimetry analysis bound to the enzyme) [Yazawa 2016]; europium (1 mM EuCl33, differential scanning calorimetry analysis bound to the enzyme) [Yazawa 2016]; gadolinium (1 mM GdCl33, differential scanning calorimetry analysis bound to the enzyme) [Yazawa 2016]; holmium (1 mM HoCl3, differential scanning calorimetry analysis bound to the enzyme) [Yazawa 2016]; lanthanum (1 mM La(NO3)3, differential scanning calorimetry analysis bound to the enzyme) [Yazawa 2016]; lutetium (1 mM LuCl3, differential scanning calorimetry analysis bound to the enzyme) [Yazawa 2016]
Metals and ions in Parengyodontium album: differential scanning calorimetry curves for proteinase K derivatized with heavy atoms, showing the correlation between atomic number and denaturation temperature, overview [Yazawa 2016]; neodymium (1 mM NdCl3, differential scanning calorimetry analysis bound to the enzyme) [Yazawa 2016]; Pr3+ (1 mM PrCl3, the denaturation temperature of proteinase K derivatized with praseodymium (Pr) ions is 16.2°C, which is 5.9°C higher than those of metal-free and Ca2+-bound proteinase K, respectively. Isothermal titration calorimetry (ITC) measurements demonstrate that Pr-ion binding to proteinase K shows endothermic peaks, whereas Ca2+-ion binding shows exothermic peaks, indicating that the binding mode of Pr ions is different from that of Ca2+ ions, even though the crystal structures of proteinase K with Pr and Ca2+ ions are identical. Hydrolytic activity of Pr-derivatized proteinase K shows that the hydrolytic activity is 46fold higher at 70°C using synthetic nitroanilide substrate and 9 and 76fold higher at 70°C and 80°C using fluorescein isothiocyanate-labeled casein, respectively, in comparison with the native proteinase K. Furthermore, based on the yield of chemoenzymatic peptide syntheses, the aminolysis activity of Pr-derivatized proteinase K is 3.5 and 9.5fold higher than that of the native proteinase K at 50°C and 60°C, respectively. Analysis of the mechanism by which Pr ions enhance the thermal stability of proteinase K, overview) [Yazawa 2016]; samarium (1 mM SmCl3, differential scanning calorimetry analysis bound to the enzyme) [Yazawa 2016]; ytterbium (1 mM YbCl3, differential scanning calorimetry analysis bound to the enzyme) [Yazawa 2016]
Activators (+) in Parengyodontium album: highest activity using 3 mg of PK per mg of the carrier [Slovakova 2008]; spermine (interaction of proteinase K with spermine, multispectroscopic study and molecular simulation, structure-function analysis, overview. The stability and enzyme activity of proteinase K-spermine complex are significantly enhanced as compared to the pure enzyme, secondary structure alteration of proteinase K with an increase in alpha-helicity and a decrease in beta-sheet of proteinase K upon spermine conjugation. Spermine interacts with proteinase K spontaneously at single binding site) [Hosseini-Koupaei 2017]
Inhibitors (-) in Parengyodontium album: DFP [Ebeling 1974]; PMSF [Ebeling 1974]; Chloromethyl ketone derivatives (e.g. carboxybenzoyl-Ala-Gly-PheCH2Cl, carboxybenzoyl-Ala-PheCH2Cl) [Morihara 1975]; SDS (stimulates hydrolysis of serum albumin in a dose-dependent manner, caused primarily by denaturation of the protein substrate, inactivates with an oligopeptide as substrate) [Hilz 1975]; Low-molecular-weight protein proteinase inhibitors from the granule-rich fraction of equine neutrophilic granulocytes [Pellegrini 1988]; Turkey ovomucoid (enzyme interacts with the third domain at the Leu18-Glu19 peptide bond, the reactive site of the inhibitor) [Ardelt 1985]; Carbobenzoxy-Ala-Ala-chloromethyl ketone [Betzel 1986]; N-Acetyl-L-Pro-L-Ala-L-Pro-L-Phe-D-Ala-L-Ala-NH2 (substrate analogue) [Betzel 1993]; PKI3 (consists of 180 amino acids with a MW of 19641; natural inhibitor isolated from wheat) [Pal 1994]; Proteinase-inhibitors from the albumin gland of Achatina fulica [Okotore 1982]; fructose 1,6-diphosphate (mixed-type inhibition, more than one inhibitor molecule binds to proteinase K) [Orstan 1991]; glucose 6-phosphate (mixed-type inhibition, more than one inhibitor molecule binds to proteinase K) [Orstan 1991]; not: glucose, fructose [Orstan 1991]; Inhibitor from Helix aspersa weak [Sprenger 1972]; EDTA (22°C, or 37°C, not inhibitory, 50°C, 50% inhibition) [Larsen 2006]; not inhibitory: sodium dodecylsulfate [Larsen 2006]; immobilization of PK on magnetic latex microparticles (500A5 microparticles) and other chemically and structurally similar types of magnetic carriers [Slovakova 2008]; MeOSuc-Ala-Ala-Pro-Phe-CH2Cl (examination of inhibitory activity using a real-time reverse transcription-polymerase chain reaction assay in the presence of proteinase K. The AAPF inhibitor at a concentration of 0.05 mM allows a signal to be obtained for exogenous target Xeno RNA at 30 cycles) [Kore 2009]; Hg2+ [Panek 2011]; phenylmethylsulfonyl fluoride [Sommer 2012]; PMSF (irreversible, covalent proK inhibitor) [Gheczy 2016]; spermidine (effect of spermidine on the structure, kinetics and stability of proteinase K, analysis with respect to industrial and biological applications of the enzyme. Molecular docking study and simulations, molecular dynamics data analysis, overview) [Hosseini-Koupaei 2016]
KM in Parengyodontium album: 0.8 mM for acetyl-(Ala)2-Phe methyl ester [Morihara 1975]; 0.9 mM for carboxybenzoyl-(Ala)2-Lys methyl ester [Morihara 1975]; 1 mM for acetyl-(Ala)2-Ala methyl ester [Morihara 1975]; 3 mM for carboxybenzoyl-L-Ala-L-Lys methyl ester (carboxybenzoyl-Phe-Lys methyl ester) [Morihara 1975]; 3.3 mM for benzoyl-L-Arg ethyl ester [Morihara 1975]; 5.6 mM for acetyl-L-Trp ethyl ester [Morihara 1975]; 8.8 mM for Acetyl-Tyr ethyl ester [Morihara 1975]; 9 mM for carboxybenzoyl-Leu-Lys methyl ester [Morihara 1975]; 12 mM for acetyl-L-Phe ethyl ester [Morihara 1975]; 19 mM for carboxybenzoyl-Gly-Lys methyl ester [Morihara 1975]; 20 mM for carboxybenzoyl-D-Ala-Lys methyl ester [Morihara 1975]; 21 mM for carboxybenzoyl-L-Lys methyl ester [Morihara 1975]; 26 mM for acetyl-L-Val methyl ester [Morihara 1975]; 30 mM for acetyl-L-Leu methyl ester [Morihara 1975]; 45 mM for acetyl-L-Ala methyl ester [Morihara 1975]; 0.46 mM for succinyl-AAPF-4-nitroanilide (pH 8.0, 22°C) [Larsen 2006]; 0.48 mM for succinyl-AAPF-4-nitroanilide (pH 8.0, 12°C) [Larsen 2006]; 0.52 mM for succinyl-AAPF-4-nitroanilide (pH 8.0, 37°C) [Larsen 2006]; 1.29 mM for succinyl-Ala-Ala-Ala-p-nitroanilide (immobilized PK) [Slovakova 2008]; 4.23 mM for succinyl-Ala-Ala-Ala-p-nitroanilide (native PK) [Slovakova 2008]; enzyme kinetics, overview [Gheczy 2016]; kinetics and thermodynamics [Hosseini-Koupaei 2017]; Michaelis-Menten kinetic analysis of free enzyme and enzyme in presence of spermidine, overview [Hosseini-Koupaei 2016]
kcat in Parengyodontium album: 51 s-1 for succinyl-AAPF-4-nitroanilide (pH 8.0, 12°C) [Larsen 2006]; 88 s-1 for succinyl-AAPF-4-nitroanilide (pH 8.0, 22°C) [Larsen 2006]; 180 s-1 for succinyl-AAPF-4-nitroanilide (pH 8.0, 37°C) [Larsen 2006]
Specific activity in Parengyodontium album: 88.6 µmol/min/mg [Larsen 2006]
Function in Parengyodontium album: physiological function (proteinase K eliminate DNA from injured or dead bacteria but not from living bacteria in microbial reference systems and natural drinking water biofilms) [Villarreal 2013]; nonspecific protease proteinase K can be used as an alternative to trypsin for cross-linking studies, digestion by proteinase K results in a family of related cross-linked peptides, all of which contained the same cross-linking sites, thus providing additional verification of the cross-linking results. Using proteinase K, the affinity-purifiable CID-cleavable and isotopically coded cross-linker cyanurbiotindipropionylsuccinimide and MALDI-MS cross-links are found for all of the possible cross-linking sites of native and oligomeric forms of prion protein substrates, overview. After digestion with proteinase K, the mass distribution of the crosslinked peptides is very suitable for MALDI-MS analysis, detailed overview of cross-links in prion proteins [Petrotchenko 2012]; metabolism (the central event in prion infection is the conformational conversion of host-encoded cellular prion protein into the pathogenic isoform. For the in vitro replication of pathogenic prion protein by protein-misfolding cyclic amplification, cofactors are required that are not produced by lower organism, e.g. insects, but by mammalia, e.g. C57BL/6J mice. Brain-derived factors are also necessary for the in vitro replication of glycosylphosphatidylinositol-anchored baculovirus-derived recombinant prion protein. Cofactor activity of insect cell lysates becomes functional after proteinase K digestion and heat treatment, following protease digestion and heat treatment, insect cell lysates had the functional cofactor activity required for Bac-prion protein replication by protein-misfolding cyclic amplification. Not only RNA, but also DNA, are the key components of protein-misfolding cyclic amplification, although other cellular factors were necessary for the expression of the cofactor activity of nucleic acids in insect cells) [Imamura 2013]; proteinase K-resistant Bac-prion protein is generated by protein-misfolding cyclic amplification using insect cells expressing the protein and prionprotein null mouse brain homogenate [Imamura 2013]; evolution proteinase K belongs to the class of subtilisin-like serine protease with the typical triad of Asp39-His69-Ser224. The protein is folded into alpha- and beta-rich regions without any clear domains [Hosseini-Koupaei 2019]
Function in Parengyodontium album: carboxylic acids and compounds, e.g. chrysanthemin, quercetin, and valerenic acid, in Sambucus nigra plant extract can create stable Cu-carboxylic acid complexes. CuO nanoparticles, synthesized using Sambucus nigra (elderberry) fruit extract, bind proteinase K, and induce structural changes in enzyme accompanied by a decrease in Michaelis-Menten constant at 25°C. The enzyme affinity for the substrate is increased. Depending on the temperature, CuO nanoparticles show a dual effect on the thermodynamic stability and binding affinity of enzyme. The nanoparticles increase the stability of the native state of enzyme at room temperature. On the other hand, the nanoparticles stabilize the unfolded state of enzyme at 37-50°C. An overall favorable Gibbs energy change is observed for the binding process at 25-50°C. The enzyme-nanoparticle binding is enthalpically driven at room temperature. Hydrogen bonding plays a key role in the interaction of enzyme with nanoparticles at 25-37°C. At higher temperatures, the protein-ligand binding is entropically driven. Thus hydrophobic association plays a major role in the proteinase K-CuO binding at 37-50°C. Thermodynamics, overview [Hosseini-Koupaei 2019]; the catalytic triad and oxyanion hole of proteinase K are formed by Asp39, His69 and Ser224, and Asn161, respectively. Furthermore, two segments Asn99-Tyr104 and Ser132-Gly136 form substrate recognition site of proteinase K. Spermine quenches the intensity of proteinase K with static mechanism. Molecular docking using structure PDB ID 2ID8 [Hosseini-Koupaei 2017]; evolution (proteinase K is a subtilisin-like serine protease) [Sang 2016]; dynamics of serine protease proteinase K, and effect of the solvent temperatures, proteinase K structure-function analysis, simulations, detailed overview [Sang 2016]
Localisation in Parengyodontium album: extracellular [Ebeling 1974, Kraus 1976, Tomar 2009]
Source tissue in Parengyodontium album: culture medium (secretion starts when the stationary phase of growth is reached, and when the culture medium is depleted of glucose and amino acids) [Ebeling 1974]; commercial preparation (from Merck) [Morihara 1975, Jany 1986, Hilz 1975, Hilz 1978, Betzel 1988, Betzel 1986, Pไhler 1984, Jany 1983, Pal 1994, Okotore 1982]; culture filtrate [Kraus 1976]; commercial preparation from Merck [Dattagupta 1975]; commercial preparation (from Serva) [Bajorath 1988]; commercial preparation (from Boehringer, Mannheim) [Ardelt 1985]; commercial preparation [Segal 1989, Gardberg 2009, Cronier 2008, Kumar Shukla 2013, Yazawa 2016, Jikuzono 2018, Hosseini-Koupaei 2019, Hosseini-Koupaei 2017, Sang 2016, Hosseini-Koupaei 2016]; commercial preparation (recombinant enzyme expressed from Pichia pastoris) [Gheczy 2016]

References:
[Betzel 1990] Betzel, C.; Teplyakov, A.V.; Harutyunyan, E.H.; Saenger, W.; Wilson, K.S. Thermitase and proteinase K: a comparison of the refined three-dimensional structures of the native enzymes (1990), Protein Eng., 3, 161-172.
[Ebeling 1974] Ebeling, W.; Hennrich, N.; Klockow, M.; Metz, H.; Orth, H.D.; Lang, H. Proteinase K from Tritirachium album Limber (1974), Eur. J. Biochem., 47, 91-97.
[Morihara 1975] Morihara, K.; Tsuzuki, H. Specificity of proteinase K from Tritirachium album Limber for synthetic peptides (1975), Agric. Biol. Chem., 39, 1489-1492.
[Kraus 1976] Kraus, E.; Kiltz, H.H.; Femfert, U.F. The specificity of proteinase K against oxidized insulin B chain (1976), Hoppe-Seyler's Z. Physiol. Chem., 357, 233-237.
[Jany 1986] Jany, K.D.; Lederer, G.; Mayer, B. Amino acid sequence of proteinase K from the mold Tritirachium album Limber (1986), FEBS Lett., 199, 139-144.
[Hilz 1975] Hilz, H.; Wiegers, U.; Adamietz, P. Stimulation of proteinase K action by denaturing agents: application to the isolation of nucleic acids and the degradation of masked proteins (1975), Eur. J. Biochem., 56, 103-108.
[Dattagupta 1975] Dattagupta, J.K.; Fujiwara, T.; Grishin, E.V.; Lindner, K.; Manor, P.C.; Pieniazek, N.J.; Saenger, W.; Suck, D. Crystallization of the fungal enzyme proteinase K and amino acid composition (1975), J. Mol. Biol., 97, 267-271.
[Hilz 1978] Hilz, H.; Fanick, W. Divergent denaturation of proteases by urea and dodecylsulfate in the absence of substrate (1978), Hoppe-Seyler's Z. Physiol. Chem., 359, 1447-1450.
[Pellegrini 1988] Pellegrini, A.; Hไgeli, G.; von Fellenberg, R. Isolation and characterization of two new low-molecular-weight protein proteinase inhibitors from the granule-rich fraction of equine neutrophilic granulocytes (1988), Biochim. Biophys. Acta, 952, 309-316.
[Bajorath 1988] Bajorath, J.; Hinrichs, W.; Saenger, W. The enzymatic activity of proteinase K is controlled by calcium (1988), Eur. J. Biochem., 176, 441-447.
[Betzel 1988] Betzel, C.; Pal, G.P.; Saenger, W. Three-dimensional structure of proteinase K at 0.15-nm resolution (1988), Eur. J. Biochem., 178, 155-171.
[Ardelt 1985] Ardelt, W.; Laskowski, M. Turkey ovomucoid third domain inhibits eight different serine proteinases of varied specificity on the same ...Leu18-Glu19 ... reactive site (1985), Biochemistry, 24, 5313-5320.
[Betzel 1986] Betzel, C.; Pal, G.P.; Struck, M.; Jany, K.D.; Saenger, W. Active-site geometry of proteinase K. Crystallographic study of its complex with a dipeptide chloromethyl ketone inhibitor (1986), FEBS Lett., 197, 105-110.
[Pไhler 1984] Pไhler, A.; Banerjee, A.; Dattagupta, J.K.; Fujiwara, T.; Lindner, K.; Pal, G.P.; Suck, D.; Weber, G.; Saenger, W. Three-dimensional structure of fungal proteinase K reveals similarity to bacterial subtilisin (1984), EMBO J., 3, 1311-1314.
[Muller 1994] Muller, A.; Hinrichs, W.; Wolf, W.M.; Saenger, W. Crystal structure of calcium-free proteinase K at 1.5-A resolution (1994), J. Biol. Chem., 269, 23108-23111.
[Betzel 1993] Betzel, C.; Singh, T.P.; Visanji, M.; Peters, K.; Fittkau, S.; Saenger, W.; Wilson, K.S. Structure of the complex of proteinase K with a substrate analogue hexapeptide inhibitor at 2.2-A resolution (1993), J. Biol. Chem., 268, 15854-15858.
[Segal 1989] Segal, D.; Shalitin, Y.; Wingert, H.; Kitamura, T.; Stang, P.J. The interaction of alkynyl carboxylates with serine enzymes. A potent new class of serine enzyme inhibitors (1989), FEBS Lett., 247, 217-220.
[Jany 1983] Jany, K.D.; Nitsche, E. Limited proteolysis of glucose dehydrogenase from Bacillus megaterium by proteinase K (1983), Hoppe-Seyler's Z. Physiol. Chem., 364, 839-844.
[Pal 1994] Pal, G.P.; Kavounis, C.A.; Jany, K.D.; Tsernoglou, D. The three-dimensional structure of the complex of proteinase K with its naturally occurring protein inhibitor, PKI3 (1994), FEBS Lett., 341, 167-170.
[Bajorath 1989] Bajorath, J.; Raghunathan, S.; Hinrichs, W.; Saenger, W. Long-range structural changes in proteinase K triggered by calcium ion removal (1989), Nature, 337, 481-484.
[Okotore 1982] Okotore, R.O.; Uhlenbruck, G. Proteinase inhibitors in albumin glands of Achatina fulica (1982), Z. Naturforsch. C, 37, 142-144.
[Orstan 1991] Orstan, A.; Gafni, A. Inhibition of proteinase K by phosphorylated sugars (1991), Biochem. Int., 25, 657-662.
[Uhlenbruck 1971] Uhlenbruck, G.; Sprenger, I.; Ishiyama, I. A new polyvalent proteinase-inhibitor occurring in the albumin gland of Helix pomatia (1971), Z. Klin. Chem. Klin. Biochem., 9, 361-362.
[Sprenger 1972] Sprenger, I.; Uhlenbruck, G.; Hermann, G. Snail albumin gland: a new source of proteinase inhibitors (1972), Enzymologia, 43, 83-88.
[Georgieva 2004] Georgieva, D.; Rypniewski, W.; Echner, H.; Perbandt, M.; Koker, M.; Clos, J.; Redecke, L.; Bredehorst, R.; Voelter, W.; Genov, N.; Betzel, C. Synthetic human prion protein octapeptide repeat binds to the proteinase K active site (2004), Biochem. Biophys. Res. Commun., 325, 1406-1411.
[Larsen 2006] Larsen, A.N.; Moe, E.; Helland, R.; Gjellesvik, D.R.; Willassen, N.P. Characterization of a recombinantly expressed proteinase K-like enzyme from a psychrotrophic Serratia sp (2006), FEBS J., 273, 47-60.
[Slovakova 2008] Slovakova, M.; Peyrin, J.M.; Bilkova, Z.; Juklickova, M.; Hernychova, L.; Viovy, J.L. Magnetic proteinase K reactor as a new tool for reproducible limited protein digestion (2008), Bioconjug. Chem., 19, 966-972.
[Liao 2007] Liao, J.; Warmuth, M.K.; Govindarajan, S.; Ness, J.E.; Wang, R.P.; Gustafsson, C.; Minshull, J. Engineering proteinase K using machine learning and synthetic genes (2007), BMC Biotechnol., 7, 16.
[Gardberg 2009] Gardberg, A.S.; Blakeley, M.P.; Myles, D.A. A preliminary neutron crystallographic study of proteinase K at pD 6.5 (2009), Acta Crystallogr. Sect. F, 65, 184-187.
[Larson 2009] Larson, S.B.; Day, J.S.; Nguyen, C.; Cudney, R.; McPherson, A. High-resolution structure of proteinase K cocrystallized with digalacturonic acid (2009), Acta Crystallogr. Sect. F, 65, 192-198.
[Cronier 2008] Cronier, S.; Gros, N.; Tattum, M.H.; Jackson, G.S.; Clarke, A.R.; Collinge, J.; Wadsworth, J.D. Detection and characterization of proteinase K-sensitive disease-related prion protein with thermolysin (2008), Biochem. J., 416, 297-305.
[Kore 2009] Kore, A.R.; Shanmugasundaram, M.; Hoang, Q.; Kuo, M.; Chapman, L.M.; Chen, H.H. Synthesis and application of MeOSuc-Ala-Ala-Pro-Phe-CH2Cl as potent proteinase K inhibitor (2009), Bioorg. Med. Chem. Lett., 19, 1296-1300.
[Tomar 2009] Tomar, R.; Dubey, V.K.; Jagannadham, M.V. Effect of alkyl alcohols on partially unfolded state of proteinase K: Differential stability of alpha-helix and beta-sheet rich regions of the enzyme (2009), Biochimie, 91, 951-960.
[Liu 2010] Liu, S.; Meng, Z.; Fu, Y.; Zhang, K. Insights derived from molecular dynamics simulation into the molecular motions of serine protease proteinase K (2010), J. Mol. Model., 16, 17-28.
[Liu 2011] Liu, S.Q.; Tao, Y.; Meng, Z.H.; Fu, Y.X.; Zhang, K.Q. The effect of calciums on molecular motions of proteinase K (2011), J. Mol. Model., 17, 289-300.
[Zauner 2010] Zauner, G.; Koeleman, C.A.; Deelder, A.M.; Wuhrer, M. Protein glycosylation analysis by HILIC-LC-MS of Proteinase K-generated N- and O-glycopeptides (2010), J. Sep. Sci., 33, 903-910.
[Pechkova 2009] Pechkova, E.; Tripathi, S.; Ravelli, R.B.; McSweeney, S.; Nicolini, C. Radiation stability of proteinase K crystals grown by LB nanotemplate method (2009), J. Struct. Biol., 168, 409-418.
[Panek 2011] Panek, J.J.; Mazzarello, R.; Novic, M.; Jezierska-Mazzarello, A. Impact of mercury(II) on proteinase K catalytic center: investigations via classical and Born-Oppenheimer molecular dynamics (2011), Mol. Divers., 15, 215-226.
[Chatake 2011] Chatake, T.; Ishikawa, T.; Yanagisawa, Y.; Yamada, T.; Tanaka, I.; Fujiwara, S.; Morimoro, Y. High-resolution X-ray study of the effects of deuteration on crystal growth and the crystal structure of proteinase K (2011), Acta Crystallogr. Sect. F, 67, 1334-1338.
[Sommer 2012] Sommer, C.; Hertel, T.; Schmelzer, C.; Pietzsch, M. Investigations on the activation of recombinant microbial pro-transglutaminase: in contrast to proteinase K, dispase removes the histidine-tag (2012), Amino Acids, 42, 997-1006.
[Tao 2010] Tao, Y.; Rao, Z.; Liu, S. Insight derived from molecular dynamics simulation into substrate-induced changes in protein motions of proteinase K (2010), J. Biomol. Struct. Dyn., 28, 143-157.
[Tiberti 2011] Tiberti, M.; Papaleo, E. Dynamic properties of extremophilic subtilisin-like serine-proteases (2011), J. Struct. Biol., 174, 69-83.
[Ageitos 2013] Ageitos, J.M.; Baker, P.J.; Sugahara, M.; Numata, K. Proteinase K-catalyzed synthesis of linear and star oligo(L-phenylalanine) conjugates (2013), Biomacromolecules, 14, 3635-3642.
[Kumar Shukla 2013] Kumar Shukla, S.; Rao, T.S. Dispersal of Bap-mediated Staphylococcus aureus biofilm by proteinase K (2013), J. Antibiot., 66, 55-60.
[Villarreal 2013] Villarreal, J.V.; Jungfer, C.; Obst, U.; Schwartz, T. DNase I and proteinase K eliminate DNA from injured or dead bacteria but not from living bacteria in microbial reference systems and natural drinking water biofilms for subsequent molecular biology analyses (2013), J. Microbiol. Methods, 94, 161-169.
[Petrotchenko 2012] Petrotchenko, E.V.; Serpa, J.J.; Hardie, D.B.; Berjanskii, M.; Suriyamongkol, B.P.; Wishart, D.S.; Borchers, C.H. Use of proteinase K nonspecific digestion for selective and comprehensive identification of interpeptide cross-links: application to prion proteins (2012), Mol. Cell. Proteomics, 11, M111.013524.
[Imamura 2013] Imamura, M.; Kato, N.; Okada, H.; Yoshioka, M.; Iwamaru, Y.; Shimizu, Y.; Mohri, S.; Yokoyama, T.; Murayama, Y. Insect cell-derived cofactors become fully functional after proteinase K and heat treatment for high-fidelity amplification of glycosylphosphatidylinositol-anchored recombinant scrapie and BSE prion proteins (2013), PLoS ONE, 8, e82538.
[Sajnani 2012] Sajnani, G.; Requena, J.R. Prions, proteinase K and infectivity (2012), Prion, 6, 430-432.
[Yazawa 2016] Yazawa, K.; Sugahara, M.; Yutani, K.; Takehira, M.; Numata, K. Derivatization of proteinase K with heavy atoms enhances its thermal stability (2016), ACS Catal., 6, 3036-3046 .
[Gheczy 2016] Gheczy, N.; Kuechler, A.; Walde, P. Proteinase K activity determination with beta-galactosidase as sensitive macromolecular substrate (2016), Anal. Biochem., 513, 54-60 .
[Jikuzono 2018] Jikuzono, T.; Horikawa, A.; Ishikawa, T.; Hirokawa, M.; Sugitani, I.; Inui, T.; Ishibashi, O. Proteinase K treatment improves RNA recovery from thyroid cells fixed with liquid-based cytology solution (2018), BMC Res. Notes, 11, 822 .
[Hosseini-Koupaei 2019] Hosseini-Koupaei, M.; Shareghi, B.; Saboury, A.A.; Davar, F.; Sirotkin, V.A.; Hosseini-Koupaei, M.H.; Enteshari, Z. Catalytic activity, structure and stability of proteinase K in the presence of biosynthesized CuO nanoparticles (2019), Int. J. Biol. Macromol., 122, 732-744 .
[Hosseini-Koupaei 2017] Hosseini-Koupaei, M.; Shareghi, B.; Saboury, A.A.; Davar, F. Molecular investigation on the interaction of spermine with proteinase K by multispectroscopic techniques and molecular simulation studies (2017), Int. J. Biol. Macromol., 94, 406-414 .
[Sang 2016] Sang, P.; Yang, Q.; Du, X.; Yang, N.; Yang, L.Q.; Ji, X.L.; Fu, Y.X.; Meng, Z.H.; Liu, S.Q. Effect of the solvent temperatures on dynamics of serine protease proteinase K (2016), Int.J. Mol. Sci., 17, 254 .
[Hosseini-Koupaei 2016] Hosseini-Koupaei, M.; Shareghi, B.; Saboury, A.; Davar, F.; Raisi, F. The effect of spermidine on the structure, kinetics and stability of proteinase K spectroscopic and computational approaches (2016), RSC Adv., 6, 105476-105486 .